ModelSEED biochemistry: compounds

an alpha-Kdo-(2->6)-[lipid IVA] (cpd44993): formula C36H53N2O30P2R4, charge -5; SMILES *C[C@@H](O)CC(=O)N[C@H]1[C@H](OC[C@H]2O[C@H](OP(=O)([O-])[O-])[C@H](NC(=O)C[C@H](O)C*)[C@@H](OC(=O)C[C@H](O)C*)[C@@H]2O)O[C@H](CO[C@]2(C(=O)[O-])C[C@@H](O)[C@@H](O)[C@@H]([C@H](O)CO)O2)[C@@H](OP(=O)([O-])[O-])[C@@H]1OC(=O)C[C@H](O)C*; synonyms (KDO)-lipid IVA; 3-deoxy-alpha-D-manno-oct-2-ulopyranosyl-(2->6)-2-deoxy-2-{[(3R)-3-hydroxyacyl]amino}-3-O-[(3R)-3-hydroxyacyl]-4-O-phospho-beta-D-glucopyranosyl-(1->6)-2-deoxy-3-O-[(3R)-3-hydroxyacyl]-2-{[(3R)-3-hydroxyacyl]amino}-1-O-phosphono-alpha-D-glucopyranose; a 3-deoxy-D-manno-octulosonyl-[lipid IVA]; MetaCyc Kdo-2-6-Lipid-IVA; reaction: CMP-KDO + an alpha-Kdo-(2->6)-[lipid IVA] <=> CMP + H+ (rxn58968)
an alpha-Kdo-(2->4)-alpha-Kdo-(2->6)-[lipid IVA] (cpd44994): formula C44H64N2O37P2R4, charge -6; SMILES *C[C@@H](O)CC(=O)N[C@H]1[C@H](OC[C@H]2O[C@H](OP(=O)([O-])[O-])[C@H](NC(=O)C[C@H](O)C*)[C@@H](OC(=O)C[C@H](O)C*)[C@@H]2O)O[C@H](CO[C@]2(C(=O)[O-])C[C@@H](O[C@]3(C(=O)[O-])C[C@@H](O)[C@@H](O)[C@@H]([C@H](O)CO)O3)[C@@H](O)[C@@H]([C@H](O)CO)O2)[C@@H](OP(=O)([O-])[O-])[C@@H]1OC(=O)C[C@H](O)C*; synonyms 3-deoxy-alpha-D-manno-oct-2-ulopyranosyl-(2->4)-3-deoxy-alpha-D-manno-oct-2-ulopyranosyl-(2->6)-2-deoxy-2-{[(3R)-3-hydroxyacyl]amino}-3-O-[(3R)-3-hydroxyacyl]-4-O-phospho-beta-D-glucopyranosyl-(1->6)-2-deoxy-3-O-[(3R)-3-hydroxyacyl]-2-{[(3R)-3-hydroxyacyl]amino}-1-O-phosphono-alpha-D-glucopyranose; a (Kdo)2-[lipid IVA]; MetaCyc Kdo-2-4-Kdo-2-6-Lipid-IVA; reaction: an alpha-Kdo-(2->4)-alpha-Kdo-(2->6)-[lipid IVA] + a fatty acyl-[acyl-carrier protein] <=> ACP + an alpha-Kdo-(2->4)-alpha-Kdo-(2->6)-(acyl)-[lipid IVA] (rxn57726)
a 2-O-alpha-D-galactopyranosyl-4-O-methyl-alpha-D-glucurono)-D-xylan (cpd44996): formula C56H86O47R2, charge -2; SMILES *O[C@@H]1OC[C@@H](O[C@@H]2OC[C@@H](O[C@@H]3OC[C@@H](O[C@@H]4OC[C@@H](O[C@@H]5OC[C@@H](O[C@@H]6OC[C@@H](O*)[C@H](O)[C@H]6O)[C@H](O)[C@H]5O[C@H]5O[C@H](C(=O)[O-])[C@@H](OC)[C@H](O)[C@H]5O[C@H]5O[C@H](CO)[C@H](O)[C@H](O)[C@H]5O)[C@H](O)[C@H]4O)[C@H](O)[C@H]3O)[C@H](O)[C@H]2O)[C@H](O)[C@H]1O[C@H]1O[C@H](C(=O)[O-])[C@@H](OC)[C@H](O)[C@H]1O[C@H]1O[C@H](CO)[C@H](O)[C@H](O)[C@H]1O; MetaCyc Galacto-Glucuronoxylans
a branched isomalto/malto-polysaccharide (cpd44997): MetaCyc Branched-isomalto-malto-polysaccharides; reaction: a branched malto-oligosaccharide <=> a branched isomalto/malto-polysaccharide (rxn59184)
a linear isomalto/malto-polysaccharide (cpd44998): formula C30H51O26R, charge 0; SMILES *O[C@@H]1O[C@H](CO)[C@@H](O[C@@H]2O[C@H](CO)[C@@H](O[C@@H]3O[C@H](CO)[C@@H](O[C@H]4O[C@H](CO[C@H]5O[C@H](CO)[C@@H](O)[C@H](O)[C@H]5O)[C@@H](O)[C@H](O)[C@H]4O)[C@H](O)[C@H]3O)[C@H](O)[C@H]2O)[C@H](O)[C@H]1O; MetaCyc Linear-isomalto-malto-polysaccharides; reaction: Linear-Malto-Oligosaccharides <=> a linear isomalto/malto-polysaccharide (rxn58426)
an osmoregulated periplasmic glucan (cpd44999): synonyms OPGs; periplasmic beta-D-glucans; MetaCyc Osmoregulated-Periplasmic-Glucans
a (1->6)-alpha-glucan containing a (1->3)-alpha-D-glucan branch (cpd45000): formula C36H59O31R3, charge 0; SMILES *OC[C@H]1O[C@H](OC[C@H]2O[C@H](OC[C@H]3O[C@H](OC[C@H]4O[C@H](O*)[C@H](O)[C@@H](O)[C@@H]4O)[C@H](O)[C@@H](O[C@H]4O[C@H](CO)[C@@H](O[C@H]5O[C@H](CO)[C@@H](O*)[C@H](O)[C@H]5O)[C@H](O)[C@H]4O)[C@@H]3O)[C@H](O)[C@@H](O)[C@@H]2O)[C@H](O)[C@@H](O)[C@@H]1O; MetaCyc Alpha-3-branched-alpha-16-glucans
a ganglioside GalNAc-3'-isoLM1 (cpd45001): formula C64H108N4O36R, charge -1; SMILES *C(=O)N[C@@H](CO[C@@H]1O[C@H](CO)[C@@H](O[C@@H]2O[C@H](CO)[C@H](O)[C@H](O[C@@H]3O[C@H](CO)[C@@H](O)[C@H](O[C@@H]4O[C@H](CO)[C@H](O[C@@H]5O[C@H](CO)[C@H](O)[C@H](O)[C@H]5NC(C)=O)[C@H](O[C@]5(C(=O)[O-])C[C@H](O)[C@@H](NC(C)=O)[C@H]([C@H](O)[C@H](O)CO)O5)[C@H]4O)[C@H]3NC(C)=O)[C@H]2O)[C@H](O)[C@H]1O)[C@H](O)/C=C/CCCCCCCCCCCCC; synonyms an N-acetyl-beta-D-galactosaminyl-(1->4)-[alpha-neuraminyl-(2->3)-beta-D-galactosyl-(1->3)]-N-acetyl-beta-D-glucosaminyl-(1->3)-beta-D-galactosyl-(1->4)-beta-D-glucosyl-(1<->1)ceramide; MetaCyc Ganglioside-GalNAc-3-isoLM1
a 0-series ganglioside (cpd45002): MetaCyc 0-Series-Ganglioside
a b-series ganglioside (cpd45003): MetaCyc B-Series-Gangliosides
a c-series ganglioside (cpd45004): MetaCyc C-Series-Gangliosides
an a-series ganglioside (cpd45005): MetaCyc A-Series-Gangliosides
a beta-D-galactosyl-N-acylsphinganine (cpd45006): formula C25H48NO8R, charge 0; SMILES *C(=O)N[C@@H](CO[C@@H]1O[C@H](CO)[C@H](O)[C@H](O)[C@H]1O)[C@H](O)CCCCCCCCCCCCCCC; synonyms GalCer(d18:0); N-acyl-beta-D-galactosyl-(1<->1')-sphinganine; a dihydrogalactosylceramide; a galactosylceramide (I); an N-acyl-beta-D-galactosyl-sphinganine; beta-D-galactosyl-(1<->1')-N-acyldihydrosphingosine; MetaCyc Galactosyl-acyl-sphinganines
a P1 antigen (cpd45007): formula C51H89N2O28R, charge 0; SMILES *C(=O)N[C@@H](CO[C@@H]1O[C@H](CO)[C@@H](O[C@@H]2O[C@H](CO)[C@H](O)[C@H](O[C@@H]3O[C@H](CO)[C@@H](O[C@@H]4O[C@H](CO)[C@H](O[C@H]5O[C@H](CO)[C@H](O)[C@H](O)[C@H]5O)[C@H](O)[C@H]4O)[C@H](O)[C@H]3NC(C)=O)[C@H]2O)[C@H](O)[C@H]1O)[C@H](O)/C=C/CCCCCCCCCCCCC; synonyms an alpha-D-Gal-(1->4) beta-D-Gal-(1->4)-beta-D-GlcNAc-(1->3)-beta-D-Gal-(1->4)-beta-D-Glc-(1<->1)-ceramide; MetaCyc P1-Antigen
a ganglioside (cpd45008): MetaCyc Gangliosides
a pentaacyltrehalose (cpd45009): formula C17H17O16R5, charge 0; SMILES *C(=O)OC[C@H]1O[C@H](O[C@H]2O[C@H](CO)[C@@H](OC(*)=O)[C@H](O)[C@H]2OC(*)=O)[C@H](OC(*)=O)[C@@H](OC(*)=O)[C@@H]1O; synonyms polyacyltrehalose; MetaCyc CPD-18602
a triglycosyl phenolphthiocerol (cpd45010): formula C53H93O16R2, charge 0; SMILES *C[C@@H](OC)[C@@H](C)CCCC[C@@H](O)C[C@H](O)CCCCCCCCCCCCC*c1ccc(O[C@@H]2O[C@@H](C)[C@H](O)[C@@H](O[C@@H]3O[C@@H](C)[C@H](O)[C@@H](O[C@@H]4O[C@@H](C)[C@@H](OC)[C@@H](OC)[C@@H]4OC)[C@H]3O)[C@H]2OC)cc1; synonyms GPPOL; [2,3,4-tri-O-methyl-alpha-L-fucopyranosyl-(1->3)-alpha-L-rhamnopyranosyl-(1->3)-2-O-methyl-alpha-L-rhamnopyranosyl] phenolphthiocerol; MetaCyc GPPOL
a mannosylerythritol lipid (cpd45011): formula C14H20O11R4, charge 0; SMILES *CC(=O)OC1[C@H](OC(=O)C*)[C@H](OC[C@H](O)[C@H](O)CO)O[C@H](CO*)[C@H]1O*; MetaCyc CPD-25639
a dimycocerosyl glycosyl phenolphthiocerol (cpd45012): formula C81H148O6R5, charge 0; SMILES *CCCCCCCCCCCCC[C@@H](C)C[C@@H](C)C[C@@H](C)C[C@@H](C)C(=O)O[C@H](CCCCCCCCCCCCC*c1ccc(O*)cc1)C[C@@H](CCCC[C@H](C)[C@@H](C*)OC)OC(=O)[C@H](C)C[C@H](C)C[C@H](C)C[C@H](C)CCCCCCCCCCCCC*; synonyms PGL; a glycosyl dimycocerosyl phenolphthiocerol; MetaCyc PGL
a glycolipid containing an ether-linked hydrocarbon (cpd45014): MetaCyc Ether-linked-Glycolipids
a rhamnolipid (cpd45015): formula C14H20O9R3, charge -1; SMILES *C[C@H](CC(=O)[O-])OC(=O)C[C@@H](C*)OC1O[C@@H](C)[C@H](O)[C@@H](O)[C@H]1O*; MetaCyc Rhamnolipids
a mannolipid (cpd45016): MetaCyc Mannolipids
a 2,3-diacyltrehalose (cpd45017): formula C14H20O13R2, charge 0; SMILES *C(=O)O[C@H]1[C@@H](O[C@H]2O[C@H](CO)[C@@H](O)[C@H](O)[C@H]2O)O[C@H](CO)[C@@H](O)[C@@H]1OC(*)=O; MetaCyc CPD-18601
a glycosylglyceride (cpd45019): MetaCyc GLYCOSYLGLYCERIDES
a phosphosphingolipid (cpd45021): MetaCyc Phosphosphingolipids
4-hydroxy-L-lysine (cpd45022): formula C6H15N2O3, charge 1, mass 163.196; SMILES [NH3+]CCC(O)C[C@H]([NH3+])C(=O)[O-]; InChIKey ASYBZHICIMVQII-AKGZTFGVSA-O; MetaCyc 4-hydroxy-L-lysine
feraxan (cpd45023): formula C55H72O35R2, charge 0; SMILES *O[C@@H]1OC[C@@H](O[C@@H]2OC[C@@H](O[C@@H]3OC[C@@H](O[C@@H]4OC[C@@H](O*)[C@H](O)[C@H]4O)[C@H](O[C@@H]4O[C@@H](COC(=O)/C=C/c5ccc(O)c(OC)c5)[C@H](O)[C@H]4O)[C@H]3O[C@@H]3O[C@@H](CO)[C@H](O)[C@H]3O)[C@H](O)[C@H]2O)[C@H](O[C@@H]2O[C@@H](COC(=O)/C=C/c3ccc(O)c(OC)c3)[C@H](O)[C@H]2O)[C@H]1O; MetaCyc Feraxan
a beta-D-xylosyl-(1->3)-beta-D-xylosyl-(1->4)-(D-xylose)n (cpd45024): formula C15H25O13R, charge 0; SMILES *O[C@@H]1OC[C@@H](O[C@@H]2OC[C@@H](O)[C@H](O[C@@H]3OC[C@@H](O)[C@H](O)[C@H]3O)[C@H]2O)[C@H](O)[C@H]1O; MetaCyc Xyl-13-Xyl-14-Xyl-N; reaction: H2O + a mix-linked (1->3/1->4)-beta-D-xylan <=> a beta-D-xylosyl-(1->3)-beta-D-xylosyl-(1->4)-(D-xylose)n (rxn58002)
3-hydroxy-L-aspartate (cpd45025): formula C4H6NO5, charge -1, mass 148.095; SMILES [NH3+][C@H](C(=O)[O-])C(O)C(=O)[O-]; InChIKey YYLQUHNPNCGKJQ-PIKHSQJKSA-M; MetaCyc 3-Hydroxy-L-aspartate
a hydroxy-D-amino acid (cpd45026): MetaCyc Hydroxy-D-Amino-Acids
a hydroxy-L-amino acid (cpd45027): MetaCyc Hydroxy-L-Amino-Acids
3-hydroxyaspartate (cpd45028): formula C4H6NO5, charge -1, mass 148.095; SMILES [NH3+]C(C(=O)[O-])C(O)C(=O)[O-]; InChIKey YYLQUHNPNCGKJQ-UHFFFAOYSA-M; MetaCyc DL-3-HYDROXYASPARTATE
a linear isomaltooligosaccharide (cpd45029): MetaCyc Linear-Isomaltooligosaccharides
reuteran (cpd45030): formula C132H222O111; MetaCyc Reuteran; reaction: Sucrose <=> D-Fructose + reuteran (rxn60306)
an isomalto/malto-polysaccharide (cpd45031): formula C24H40O21R2, charge 0; SMILES *O[C@H]1O[C@H](CO)[C@@H](O[C@H]2O[C@H](CO[C@H]3O[C@H](CO)[C@@H](O[C@H]4O[C@H](CO)[C@@H](O*)[C@H](O)[C@H]4O)[C@H](O)[C@H]3O)[C@@H](O)[C@H](O)[C@H]2O)[C@H](O)[C@H]1O; synonyms IMMP; a mixed 1,4/1,6-alpha-D-glucan; MetaCyc Mixed-alpha-14-alpha-16-glucans
a short 1,4-alpha-D-glucan (cpd45032): formula C24H40O19R2, charge 0; SMILES *[C@H]1[C@H](O)[C@@H](O)[C@@H](O[C@H]2[C@H](O)[C@@H](O)[C@@H](O[C@H]3[C@H](O)[C@@H](O)[C@@H](O[C@H]4[C@H](O)[C@@H](O)[C@@H](*)O[C@@H]4CO)O[C@@H]3CO)O[C@@H]2CO)O[C@@H]1CO; MetaCyc Short-Alpha-14-Glucans; reaction: alpha-D-Glucose + Long-linear-glucans <=> 2 a short 1,4-alpha-D-glucan (rxn57626)
a (1->6)-alpha-D-glucan with an alpha-(1->2)-branch (cpd45033): formula C30H50O26R2, charge 0; SMILES *OC[C@H]1O[C@H](OC[C@H]2O[C@H](OC[C@H]3O[C@H](OC[C@H]4O[C@H](O*)[C@H](O)[C@@H](O)[C@@H]4O)[C@H](O[C@H]4O[C@H](CO)[C@@H](O)[C@H](O)[C@H]4O)[C@@H](O)[C@@H]3O)[C@H](O)[C@@H](O)[C@@H]2O)[C@H](O)[C@@H](O)[C@@H]1O; MetaCyc a-1-6-D-glucan-with-a-1-2-branch; reaction: Sucrose + 1-6-alpha-D-glucan <=> D-Fructose + a (1->6)-alpha-D-glucan with an alpha-(1->2)-branch (rxn59557)
a mixed (1,4)/(1,3)-alpha-D-glucan (cpd45034): formula C48H81O41R, charge 0; SMILES *O[C@H]1O[C@H](CO)[C@@H](O[C@H]2O[C@H](CO)[C@@H](O[C@H]3O[C@H](CO)[C@@H](O)[C@H](O[C@H]4O[C@H](CO)[C@@H](O[C@H]5O[C@H](CO)[C@@H](O[C@H]6O[C@H](CO)[C@@H](O[C@H]7O[C@H](CO)[C@@H](O)[C@H](O)[C@H]7O)[C@H](O[C@H]7O[C@H](CO)[C@@H](O)[C@H](O)[C@H]7O)[C@H]6O)[C@H](O)[C@H]5O)[C@H](O)[C@H]4O)[C@H]3O)[C@H](O)[C@H]2O)[C@H](O)[C@H]1O; MetaCyc Mixed-alpha-14-alpha-13-glucans; reaction: 1-4-alpha-D-Glucan <=> a mixed (1,4)/(1,3)-alpha-D-glucan (rxn57414)
a branched alpha-D-glucan (cpd45035): MetaCyc Branched-alpha-D-glucans
an N-hydroxylated L-amino acid (cpd45036): formula C2H4NO3R, charge 0; SMILES *C([NH2+]O)C(=O)[O-]; MetaCyc N-hydroxylated-Amino-Acids
an N-methylated amino acid (cpd45037): formula C3H6NO2R, charge 0; SMILES *C([NH2+]C)C(=O)[O-]; MetaCyc N-methylated-Amino-Acids
an arabinoglucuronoxylan (cpd45038): formula C37H54O33R2, charge -2; SMILES *O[C@@H]1OC[C@@H](O[C@@H]2OC[C@@H](O[C@@H]3OC[C@@H](O[C@@H]4OC[C@@H](O*)[C@H](O)[C@H]4O[C@H]4O[C@H](C(=O)[O-])[C@@H](O)[C@H](O)[C@H]4O)[C@H](O)[C@H]3O)[C@H](O[C@@H]3O[C@@H](CO)[C@H](O)[C@H]3O)[C@H]2O)[C@H](O)[C@H]1O[C@H]1O[C@H](C(=O)[O-])[C@@H](O)[C@H](O)[C@H]1O; synonyms AGX; MetaCyc Arabinoglucuronoxylans
an acetylated glucuronoxylan (cpd45039): formula C36H42O37R2, charge -6; SMILES *O[C@@H]1OC[C@@H](O[C@@H]2OC[C@@H](O[C@@H]3OC[C@@H](O[C@@H]4OC[C@@H](O*)[C@H](O[C@H]5O[C@H](C(=O)[O-])[C@@H](O)[C@H](O)[C@H]5O)[C@H]4OC(=O)[O-])[C@H](OC(=O)[O-])[C@H]3O[C@H]3O[C@H](C(=O)[O-])[C@@H](O)[C@H](O)[C@H]3O)[C@H](O)[C@H]2OC(=O)[O-])[C@H](O)[C@H]1OC(=O)[O-]; MetaCyc Acetylated-Glucuronoxylan
an alpha-D-mannosyl lipid-linked-oligosaccharide (cpd45041): MetaCyc D-mannosyl-Lipid-linked-oligos